Abcc9 mouse PMID:19675276
Organism: Mus musculus
Type: Gene Ontology causal activity model

Activities:
1. activity of Abcc9 [mutant phenotype: PMID 19675276]
   occurs in: coronary artery [PMID 19675276]
   is causally upstream of or within blood vessel diameter maintenance [mutant phenotype: PMID 19675276]
2. activity of Abcc9 [mutant phenotype: PMID 19675276]
   occurs in: sympathetic nervous system [PMID 19675276]
   is causally upstream of or within response to stress [mutant phenotype: PMID 19675276]
3. activity of Abcc9 [mutant phenotype: PMID 19675276]
   is causally upstream of or within response to activity [mutant phenotype: PMID 19675276]
4. activity of Abcc9 [mutant phenotype: PMID 19675276]
   is causally upstream of or within skeletal muscle tissue development [mutant phenotype: PMID 19675276]
5. activity of Abcc9 [mutant phenotype: PMID 19675276]
   is causally upstream of or within regulation of blood pressure [mutant phenotype: PMID 19675276]
6. activity of Abcc9 [mutant phenotype: PMID 19675276]
   is causally upstream of or within heart development [mutant phenotype: PMID 19675276]

Gene products: Abcc9